MNXR207210: reaction in the MetaNetX namespace

Reaction: L-citrulline [side 1] + L-phenylalanine [side 2] = L-citrulline [side 2] + L-phenylalanine [side 1]
Mass and charge balanced. Transport between compartments.

The same reaction in each source database:
- VMH r2062: L-phenylalanine [cytosol] + L-citrulline [extracellular] => L-citrulline [cytosol] + L-phenylalanine [extracellular]
